Text mining of the figure suggests these Homo sapiens genes: EDNRB, KEAP1, PRKAA1, PRKAA2, PRKAB1, PRKAB2, PRKAG1, PRKAG2, PRKAG3, MAPK1, EPHB2, MAPK3, GABPA, NFE2L2, SLC7A1, PIK3CA, PIK3CB, PIK3CD, PIK3CG, PIK3R3, PIK3R4, PIK3R5, PIK3R6, PIK3R1, PIK3R2, SIRT3, PTPA, AKT1, AKT2, AKT3, PRRT2, PRKCA, PRKCB, PRKCD, PRKCE, PRKCG, PRKCH, PRKCI, PRKCQ, PRKCZ, PRKD3, TP53, TP63, TP73, NOS3, ENO4, PTK2B, DUSP1, SOD1, SOD2, SOD3, HMOX1, FOS, SMN1, ACTA1, ACTA2, ACTB, ACTC1, ACTG1, ACTG2, IFI27, PSMD9, ZNRD2, DCTN6, TMED7, H3P23, CDKN1A, TCEAL1, NSG1, H3P16

Caption: Mechanisms of the anti-atherosclerotic effects of ginsenoside Rg1.Ginsenoside Rg1 (Rg1) exerts multiple protective effects against atherosclerosis by targeting key cellular components involved in the pathogenesis of the disease. A. Endothelial cells (ECs): Rg1 enhances endothelial function by reducing oxidative stress, promoting the dissociation of the Keap1/Nrf2 complex, and facilitating nuclear translocation of Nrf2. This activation leads to the upregulation of antioxidant enzymes such as SOD and GSH, and increased NO production while reducing ROS and MDA levels. Rg1 also stimulates NO release by increasing ETB receptor expression, facilitating L-arginine transport, and enhancing eNOS phosphorylation. Additionally, Rg1 suppresses the expression of adhesion molecules such as VCAM-1 and ICAM-1, thereby reducing monocyte adhesion and clustering. B. Smooth muscle cells (SMCs): Rg1 inhibits SMC proliferation by modulating the expression of genes through the ERK, PI3K, and PKC pathways, thereby exerting an inhibitory effect on cell proliferation and preventing neointimal hyperplasia.Abbreviations: ETB, endothelin receptor type B; VCAM-1, vascular cell adhesion molecule-1; ICAM-1, intercellular adhesion molecule-1; Keap1, kelch-like ECH-associated protein 1; Nrf2, nuclear factor erythroid 2-related factor 2; HO-1, heme oxygenase-1; AMPK, AMP-activated protein kinase; SIRT3, sirtuin-3; PKC, protein kinase C; PP2A, protein phosphatase 2A; CAT-1, cationic amino acid transporter 1; PI3K, phosphoinositide 3-kinase; Akt/PKB, protein kinase B; ROS, reactive oxygen species; MDA, malondialdehyde; SOD, superoxide dismutase; GSH, glutathione; NO, nitric oxide; eNOS-P, endothelial nitric oxide synthase phosphorylation; mitoROS, mitochondrial reactive oxygen species; ERK, extracellular signal-regulated kinase; MKP-1, mitogen-activated protein kinase phosphatase-1; c-fos, cellular oncogene fos; SM-α actin, smooth muscle alpha-actin
Paper: Roles and mechanisms of ginsenoside Rg1 in coronary artery disease: Progress and perspectives. Lixiao Zhang, et al. J Ginseng Res. 2025 May;49(3). PMC12125588, F1
Pathway figure: The anti-atherosclerotic effects of ginsenoside Rg1
